Cisplatin or LA-12 enhance killing effects of TRAIL in prostate cancer cells through Bid-dependent stimulation of mitochondrial apoptotic pathway but not caspase-10
Cisplatin or LA-12 enhance killing effects of TRAIL in prostate cancer cells through Bid-dependent stimulation of mitochondrial apoptotic pathway but not caspase-10. Olga Vondálová Blanářová, et al. PLoS One. 2017;12(11):e0188584. PMC5705153, Fig 8

Cisplatin or LA-12 enhance the sensitivity of human prostate cancer cells to TRAIL- induced cell death via an engagement of mitochondrial apoptotic pathway. This was accompanied by augmented Bid cleavage, Bak activation, loss of mitochondrial membrane potential, activation of caspase-8, -10, -9, and -3, and XIAP cleavage. The caspase-10 was dispensable for enhancement of cisplatin/LA-12 and TRAIL combination-induced cell death and stimulation of Bid cleavage.

Text mining of the figure suggests these Homo sapiens genes: FADD, BID, XIAP
